2-oxoethyl-CoM (cpd34690) in ModelSEED biochemistry

formula C4H7O4S2, charge -1, mass 183.217; SMILES O=CCSCCS(=O)(=O)[O-]; InChIKey LFWITRBOPIWMDP-UHFFFAOYSA-M

MetaCyc CPD-19007

Formed in:
- 2-chloro-2-hydroxyethyl-CoM => H+ + Cl- + 2-oxoethyl-CoM (rxn42423)
- NAD + 2-hydroxyethyl-CoM <=> NADH + H+ + 2-oxoethyl-CoM (rxn45269)
Consumed in:
- H2O + NAD + 2-oxoethyl-CoM => NADH + 2 H+ + 2-carboxyethyl-CoM (rxn43879)